Reaction class: C1a-C1b:*-O2b:C4a-C1b; C4a-C1b:O4a+*-*+N1a:C1a-C1b
KEGG reaction class RC00369 (atom-type changes at the reaction centre, the different atoms and the matched atoms)

Substrate-product pairs:
Acetaldehyde / Ethanolamine phosphate

Reactions:
Ethanolamine phosphate + H2O <=> Acetaldehyde + Ammonia + Orthophosphate (R00748)

Pathways:
Glycerophospholipid metabolism (rn00564)
Metabolic pathways (rn01100)

Orthologs:
ethanolamine-phosphate phospho-lyase [EC:4.2.3.2] (K14286)
